EC 3.5.4.16: GTP cyclohydrolase I (BRENDA) (part 3 of 5)
Reaction: GTP + H2O = formate + 7,8-dihydroneopterin 3'-triphosphate

Inhibitors (-) (continued):
- tetrahydrobiopterin (GTP cyclohydrolase I, GTPCH-1, undergoes negative feedback regulation by its endproduct tetrahydrobiopterin via interaction with the GTP cyclohydrolase feedback regulatory protein, GFRP); Homo sapiens [Li 2010]
- tetrahydrobiopterin (feedback inhibition); Escherichia coli [Bracher 2001]
- tetrahydrobiopterin (induction of feedback inhibition of the enzyme via mediation of GFRP which forms a complex with the enzyme, binding site structure); Rattus norvegicus [Maita 2004]
- tetrahydrobiopterin (the cofactor required for hydroxylation of aromatic amino acids regulates its own synthesis through feedback inhibition of the enzyme mediated by the regulatory subunit called GTP cyclohydrolase I feedback regulatory protein, i.e. GFRP); Rattus norvegicus [Bader 2001]
- TTP (competitive inhibitor); Escherichia coli [Blau 1984]
- UTP; Escherichia coli, Streptomyces tubercidicus, Bacillus subtilis [Ferre 1986, Yoo 1998, De Saizieu 1995]
- UTP (competitive inhibitor); Escherichia coli [Blau 1984]
- Zn2+; Serratia indica, Drosophila melanogaster, Mus musculus [Blau 1985, Blau 1984, Kobashi 1976, Cha 1991]
- Zn2+ (14% residual activity at 0.05 mM); Bacillus subtilis [Sankaran 2009]
- Zn2+ (inhibition by elimination of the required metal-free GTP when present at high concentration with respect to the GTP concentration, overview); Homo sapiens [Suzuki 2004]

Ki:
- inhibition kinetics; Thermus thermophilus, Rattus norvegicus [Tanaka 2005, Kolinsky 2004]
- 0.0000054 mM for 8-oxo-GTP (pH 8.5, 25°C, recombinant enzyme); Thermus thermophilus [Tanaka 2005]
- 0.000149 mM for 8-oxo-GTP (pH and temperature not specified in the publication); Neisseria gonorrhoeae [Paranagama 2017]
- 0.00022 mM for 8-oxo-dGTP (pH 8.5, 25°C, recombinant enzyme); Thermus thermophilus [Tanaka 2005]
- 0.02 mM for dGTP (pH 8.5, 25°C, recombinant enzyme); Thermus thermophilus [Tanaka 2005]
- 0.0457 mM for 7-deaza-GTP (pH and temperature not specified in the publication); Neisseria gonorrhoeae [Paranagama 2017]
- 0.071 mM for ATP (pH 8.5, 25°C, recombinant enzyme); Thermus thermophilus [Tanaka 2005]
- 0.173 mM for GTP (pH 8.0, 37°C, recombinant enzyme); Solanum lycopersicum [Basset 2002]
- 9.164 mM for 2'-deoxy-GTP (pH and temperature not specified in the publication); Neisseria gonorrhoeae [Paranagama 2017]

KM:
- (6R)-L-erythro-5,6,7,8-tetrahydrobiopterin and Phe ligand binding kinetics of the enzyme complex at pH 6.0 and pH 7.2; Rattus norvegicus [Yoneyama 2001]
- association and dissociation constants of wild-type and mutant enzymes in oligomerization; Escherichia coli [Lee 2002]
- kinetics; Rattus norvegicus [Kolinsky 2004]
- kinetics of the reaction steps, single turnover experiments, wild-type and H179N mutant enzymes, overview; Escherichia coli [Schramek 2002]
- steady-state kinetics; Thermus thermophilus [Tanaka 2005]
- stopped-flow kinetic analysis of the reaction, single turnover experiments, the rate-limiting step occurs rather late in the reaction sequence; Escherichia coli [Bracher 2001]
- 0.004 mM for GTP; Bacillus subtilis [De Saizieu 1995]
- 0.0042 mM for GTP (pH 8.5, 25°C, recombinant enzyme); Thermus thermophilus [Tanaka 2005]
- 0.007 mM for GTP (recombinant enzyme expressed in Escherichia coli); Nocardia iowensis [He 2004]
- 0.00915 mM for GTP (pH and temperature not specified in the publication); Neisseria gonorrhoeae [Paranagama 2017]
- 0.00987 mM for GTP (isozyme GCYH-IB, in 100 mM HEPES (pH 8.0), 100 mM KCl, 0.5 mM MnCl2, 1 mM dithiothreitol, temperature not specified in the publication); Bacillus subtilis [Sankaran 2009]
- 0.0126 mM for GTP (at pH 7.8 and 37°C); Plasmodium falciparum [Kuempornsin 2014]
- 0.0143 mM for GDP (pH 8.5, 25°C, recombinant enzyme); Thermus thermophilus [Tanaka 2005]
- 0.0173 mM for GTP; Mus musculus [Cha 1991]
- 0.0179 mM for GTP (pH 7.8, 37°C, wild-type enzyme); Rattus norvegicus [Higgins 2011]
- 0.031 mM for GTP; Homo sapiens [Blau 1986]
- 0.046 mM for GTP (pH 8.0, 37°C, recombinant enzyme); Solanum lycopersicum [Basset 2002]
- 0.053 mM for GTP (pH and temperature not specified in the publication); Listeria monocytogenes serotype 1/2a [Schuessler 2019]
- 0.06 mM for GTP; Rattus norvegicus [Sawada 1986]
- 0.075 mM for GTP (pH 7.8, 37°C, recombinant enzyme); Rattus norvegicus [Kolinsky 2004]
- 0.08 mM for GTP; Streptomyces tubercidicus [Yoo 1998]
- 980 mM for GTP; Geobacillus stearothermophilus [Suzuki 1979]

kcat:
- 0.000265 s-1 for GTP (pH and temperature not specified in the publication); Neisseria gonorrhoeae [Paranagama 2017]
- 0.0011 s-1 for GTP (isozyme GCYH-IB, in 100 mM HEPES (pH 8.0), 100 mM KCl, 0.5 mM MnCl2, 1 mM dithiothreitol, temperature not specified in the publication); Bacillus subtilis [Sankaran 2009]
- 0.0017 s-1 for GDP (pH 8.5, 25°C, recombinant enzyme); Thermus thermophilus [Tanaka 2005]
- 0.0035 s-1 for GTP (pH 8.5, 25°C, recombinant enzyme); Thermus thermophilus [Tanaka 2005]
- 0.039 s-1 for GTP (at pH 7.8 and 37°C); Plasmodium falciparum [Kuempornsin 2014]

Specific activity:
- activity of differently expressed recombinant enzymes; Nocardia iowensis [He 2004]
- reconstituted chimeric mutant dimers, overview; Escherichia coli [Lee 2002]
- tissue dependent enzyme activity and effects of cytokines; Mus musculus [Fujiwara 2004]
- 0.000001 µmol/min/mg (wild-type native enzyme and recombinant HAT10-tagged enzyme from expression in Escherichia coli BL21(DE3)); Nocardia iowensis [He 2004]
- 0.000029 µmol/min/mg (recombinant enzyme from expression in Mycobacterium smegmatis/pSMT-260); Nocardia iowensis [He 2004]
- 0.0001 µmol/min/mg (below, mutant enzymes, substrate 2-amino-5-formylamino-6-ribofuranosylamino-4(3H)-pyrimidinone triphosphate); Escherichia coli [Rebelo 2003]
- 0.0001 µmol/min/mg (below, mutant enzymes, substrate GTP); Escherichia coli [Rebelo 2003]
- 0.00027 µmol/min/mg (recombinant HAT-tagged enzyme from expression in Escherichia coli JM109); Nocardia iowensis [He 2004]
- 0.00088 µmol/min/mg (recombinant HAT-217-tagged enzyme from expression in Escherichia coli BL21(DE3)); Nocardia iowensis [He 2004]
- 0.088 µmol/min/mg (wild-type enzyme, substrate 2-amino-5-formylamino-6-ribofuranosylamino-4(3H)-pyrimidinone triphosphate); Escherichia coli [Rebelo 2003]
- 0.091 µmol/min/mg (wild-type enzyme, substrate GTP); Escherichia coli [Rebelo 2003]
- 173 µmol/min/mg; Bacillus subtilis [De Saizieu 1995]
- 510 µmol/min/mg; Rattus norvegicus [Yoneyama 1997]
- 6 µmol/min/mg (purified recombinant HAT-tagged enzyme expressed in Escherichia coli); Nocardia iowensis [He 2004]
- 67 µmol/min/mg; Serratia indica [Kohashi 1980]
- 9.1 µmol/min/mg; Streptomyces tubercidicus [Yoo 1998]

Function:
- adult cardiac myocytes despite expression of GTPCH mRNA and protein have a defective basal and cytokine-stimulated synthesis of BH4 via the de novo synthesis pathway and impaired synthesis via the salvage pathway in contrast with that typically seen in neonatal cardiac myocytes; Homo sapiens [Ionova 2010]
- asymmetric dimethylarginine, ADMA, decreases GCH1 protein, but not mRNA concentrations, in pulmonary arterial endothelial cells because of the ubiquitination and proteasome-dependent degradation of GCH1. Hsp90-GCH1 interactions are reduced, whereas the association of GCH1 with Hsp70 and the C-terminus of Hsp70-interacting protein, i.e. CHIP, increases in the cells. In vivo Hsp90/GCH1 interactions are decreased, whereas GCH1-Hsp70 and GCH1-CHIP interactions and GCH1 ubiquitination are increased. L-Arginine acts antagonistic and restores the activities; Ovis aries [Sun 2011]
- malfunction (GTP cyclohydrolase I gene polymorphisms are associated with endothelial dysfunction and oxidative stress in patients with type 2 diabetes mellitus); Homo sapiens [Wolkow 2014]
- malfunction (decreases in GTPCH activity and expression in late stages of acute cardiac rejection due to a deficit in BH4); Mus musculus [Ionova 2010]
- malfunction (decreases in GTPCH activity and expression in late stages of acute cardiac rejection due to a deficit in BH4. Mechanism of the decreased rejection appears related to decreased T cell proliferation and modulation of immune function by higher expression of genes involved in hematopoietic/stromal cell development and recruitment); Homo sapiens [Ionova 2010]
- malfunction (multimeric assemblies of wild-type GTPCH and truncation mutant DELTA45-GTPCH on their own display markedly different banding patterns); Rattus norvegicus [Higgins 2011]
- malfunction (three different heterozygous mutations in the Punch gene enhance the gmr-Dube3a rough eye phenotype causing a glazed appearance, loss of inter-ommatidial bristles and often displaying yellowish discoloration indicative of underlying neurodegeneration. In the heterozygous state these mutations in Punch show no eye phenotype when crossed to the gmr-GAL4 driver alone and the individual UAS-Dube3a stocks without gmr-GAL4 do not have rough eyes); Drosophila melanogaster [Ferdousy 2011]
- malfunction (three different heterozygous mutations in the Punch gene enhance the gmr>Dube3a rough eye phenotype causing a glazed appearance, loss of inter-ommatidial bristles and often displaying yellowish discoloration indicative of underlying neurodegeneration. In the heterozygous state these mutations in Punch show no eye phenotype when crossed to the gmr-GAL4 driver alone and the individual UAS-Dube3a stocks without gmr-GAL4 do not have rough eyes); Drosophila melanogaster [Ferdousy 2011]
- metabolism (GCH-1 is the rate-limiting enzyme for tetrahydrobiopterin synthesis); Rattus norvegicus [Du 2009a]
- metabolism (GCH1 is the rate-limiting enzyme in the generation of BH4); Ovis aries [Sun 2011]
- metabolism (GTP cyclohydrolase I is the rate-limiting enzyme for tetrahydrobiopterin synthesis); Mus musculus, Homo sapiens [Ionova 2010]
- metabolism (GTP cyclohydrolase I is the rate-limiting enzyme in generation of tetrahydrobiopterin); Ovis aries [Kumar 2009]
- metabolism (GTP cyclohydrolase I, GTPCH-1, is the rate-limiting enzyme involved in de novo biosynthesis of tetrahydrobiopterin, an essential cofactor for nitric oxide synthases and aromatic amino acid hydroxylases); Homo sapiens [Li 2010]
- metabolism (GTPCH I is the rate-limiting enzyme for de novo tetrahydrobiopterin synthesis); Mus musculus [Tie 2009]
- metabolism (the N-terminal peptide of mammalian GTP cyclohydrolase I is an autoinhibitory control element and contributes to binding the allosteric regulatory protein GFRP); Rattus norvegicus [Higgins 2011]
- metabolism (the Punch protein, an enzyme that produces tetrahydrobiopterin, is the rate-limiting co-factor in monoamine synthesis. Dube3a, the fly UBE3A orthologue, regulates Punch/GCH1 in the fly brain. Drosophila Ube3a regulates monoamine synthesis by increasing GTP cyclohydrolase I activity via a non-ubiquitin ligase mechanism, overview); Drosophila melanogaster [Ferdousy 2011]
- metabolism (the Punch protein, an enzyme that produces tetrahydrobiopterin, is the rate-limiting cofactor in monoamine synthesis. Dube3a, the fly UBE3A orthologue, regulates Punch/GCH1 in the fly brain. Drosophila Ube3a regulates monoamine synthesis by increasing GTP cyclohydrolase I activity via a non-ubiquitin ligase mechanism, overview); Drosophila melanogaster [Ferdousy 2011]
- metabolism cardiac GTP cyclohydrolase 1 is degraded in remodeled hearts after myocardial infarction, concomitant with increases in the thickness of interventricular septum, interstitial fibrosis, and phosphorylated p38 mitogen-activated protein kinase and decreases in left ventricular anterior wall thickness, cardiac contractility, tetrahydrobiopterin, the dimers of nitric oxide synthase, sarcoplasmic reticulum Ca2+ release, and the expression of sarcoplasmic reticulum Ca2+ handling proteins. Transgenic overexpression of GTP cyclohydrolase 1 in cardiomyocytes reduces the thickness of interventricular septum and interstitial fibrosis and increases anterior wall thickness and cardiac contractility after infarction. Overexpression of GTP cyclohydrolase 1 decreases phosphorylated p38 mitogen-activated protein kinase and elevates tetrahydrobiopterin levels, the dimerization and phosphorylation of neuronal nitric oxide synthase, sarcoplasmic reticulum Ca2+ release, and sarcoplasmic reticulum Ca2+ handling proteins in post-infarction remodeled hearts; Mus musculus [Liu 2017]
- physiological function (Dube3a, the fly UBE3A orthologue, positively regulates Punch/GCH1 in the fly brain. GCH1 is a UBE3A target involved in neurotransmitter regulation and has broad implications for how the function of this target may contribute to the pathogenesis of Angelman syndrome, duplication 15q autism as well as idiopathic autism linked to UBE3A regulated pathways); Drosophila melanogaster [Ferdousy 2011]
- physiological function (GCH-1 is a key enzyme in de novo tetrahydrobiopterin biosynthesis. GCH-1 is critical for maintaining coupled NOS activity and aromatic amino acid hydroxylation, pain sensitivity and chronicity, and immune responses); Rattus norvegicus [Du 2009b]
- physiological function (GCH1 might have broader functions beyond tetrahydrobiopterin biosynthesis. It interacts with proteins in an organ dependent manner and eukaryotic translation initiation factor 3 subunit I, EIF3I, might be a general regulator of GCH1. GCH1 is regulated by protein-protein interaction); Rattus norvegicus [Du 2012]
- physiological function (GTP cyclohydrolase I interaction is required for degradation of the C-terminus of heat shock protein 70-interacting protein. GCH1 is a client protein for Hsp90. The U-box domain of CHIP is essential for ADMA-mediated GCH1 degradation in pulmonary arterial endothelial cells); Ovis aries [Sun 2011]
- physiological function (GTP cyclohydrolase I is the rate-limiting enzyme for tetrahydrobiopterin synthesis. Cardiac myocyte-specific overexpression of human GTP cyclohydrolase I protects against acute cardiac allograft rejection); Mus musculus, Homo sapiens [Ionova 2010]
- physiological function (GTP cyclohydrolase I, GTPCH-1, is the rate-limiting enzyme involved in de novo biosynthesis of tetrahydrobiopterin, an essential cofactor for nitric oxide synthases and aromatic amino acid hydroxylases. GTPCH-1 undergoes negative feedback regulation by its endproduct tetrahydrobiopterin via interaction with the GTP cyclohydrolase feedback regulatory protein, GFRP. GTPCH-1 levels, GTPCH-1 phosphorylation status and GFRP levels play critical roles in regulating eNOS uncoupling in response to oscillatory shear stress, overview); Homo sapiens [Li 2010]
- physiological function (endothelium-specific GTP cyclohydrolase I overexpression accelerates refractory wound healing in streptozotocin-induced type 1 diabetic mice through enhanced constitutive NOS activity and suppressed oxidative stress); Mus musculus [Tie 2009]
- physiological function (isozyme GCYH-IB functions to allow folate biosynthesis during Zn2+ starvation); Neisseria gonorrhoeae [Sankaran 2009]
- physiological function (isozyme GCYH-IB functions to allow folate biosynthesis during Zn2+ starvation, isozyme GCYH-IB functionally replaces GCYH-IA in Bacillus subtilis under zinc-limiting conditions); Bacillus subtilis [Sankaran 2009]
- physiological function (the autoinhibitory peptide provides a molecular mechanism for physiological up-regulation of GTPCH activity. GTPCH activity regulation by GTPCH feedback regulatory protein, GFRP); Rattus norvegicus [Higgins 2011]

Expression:
- up-regulated (Dube3a has a co-transcriptional activation function for GCH1); Drosophila melanogaster [Ferdousy 2011]
- up-regulated (Dube3a has a co-transcriptional activation function for GCH1. Punch protein isoform B levels change as a result of Dube3a overexpression or loss of function in the fly brain); Drosophila melanogaster [Ferdousy 2011]
- up-regulated (exposure to the NO donor spermine NONOate (0-0.1 mM) leads to an dose-dependent increase in GCH1 protein. GCH1 promoter activity is enhanced by spermine NONOate in a CREB-dependent manner); Ovis aries [Kumar 2009]
- up-regulated (tetracycline stimulation substantially increases GCH-1 activity about 20fold); Rattus norvegicus [Du 2009b]
- up-regulated (the autoinhibitory peptide provides a molecular mechanism for physiological up-regulation of GTPCH activity); Rattus norvegicus [Higgins 2011]

Localisation:
- cytoplasm; Homo sapiens, Rattus norvegicus [Chiou 2008, Du 2009a]
- cytosol; Solanum lycopersicum, Rattus norvegicus [Basset 2002, Du 2009b]
- membrane; Rattus norvegicus [Du 2009b]
- membrane (GTPCH I is also co-localized with caveolin-1 to caveolar membrane microdomains of endothelial cells); Mus musculus [Peterson 2009]
- mitochondrion; Rattus norvegicus [Du 2012]
- nucleus; Rattus norvegicus, Mus musculus, Homo sapiens [Du 2009a, Du 2009b, Ionova 2010]
- nucleus (GTPCH I staining is localized to perinuclear regions of the cell); Mus musculus [Peterson 2009]

Source tissue:
- GCH expression patterns; Mus musculus [Fujiwara 2004]
- 3T3-L1 cell (adipocyte cell line); Mus musculus [Fujiwara 2004]
- aorta; Rattus norvegicus, Mus musculus, Bos taurus [Wenzel 2008, Wang 2008b, Peterson 2009]
- aortic endothelial cell; Mus musculus, Bos taurus, Homo sapiens [Wang 2008b, Li 2010]
- astrocyte; Homo sapiens [Chiarini 2009]
- blood; Homo sapiens [Schoedon 1987]
- brain; Homo sapiens, Rattus norvegicus, Mus musculus, Drosophila melanogaster [Sawada 1986, Blau 1985, Blau 1984, Eells 2006, Ferdousy 2011, Du 2012]
- brown adipose tissue; Mus musculus [Fujiwara 2004]
- cardiac muscle fiber; Mus musculus [Liu 2017]
- cardiac muscle fiber (cardiomyocyte GTP cyclohydrolase 1 protects the heart against diabetic cardiomyopathy); Mus musculus [Wu 2016]
- cardiac myocyte; Mus musculus, Homo sapiens [Ionova 2010]
- carotid artery; Mus musculus [Liao 2007]
- embryo; Drosophila melanogaster [Funderburk 2006]
- endothelial cell; Mus musculus [Peterson 2009, Tatham 2009]
- endothelial cell (of pulmonary arteries, veins, airway epithelium, and nerves); Sus scrofa [Nandi 2006]
- endothelium; Mus musculus, Homo sapiens [Liao 2007, Du 2008, Tie 2009, Li 2010]
- epidermis; Homo sapiens [Chavan 2009]
- epidermis (larval, expression pattern of GTPCH isozymes Ia and Ib, overview); Papilio xuthus [Futahashi 2006]
- fruit (GCHI mRNA level is highest in unripe fruit); Solanum lycopersicum [Basset 2002]
- granulocyte; Homo sapiens [Schoedon 1987]
- heart; Mus musculus, Homo sapiens, Rattus norvegicus [Ionova 2010, Du 2012]
- heart cardiac GTP cyclohydrolase 1 is degraded in remodeled hearts after myocardial infarction, concomitant with increases in the thickness of interventricular septum, interstitial fibrosis, and phosphorylated p38 mitogen-activated protein kinase and decreases in left ventricular anterior wall thickness, cardiac contractility, tetrahydrobiopterin, the dimers of nitric oxide synthase, sarcoplasmic reticulum Ca2+ release, and the expression of sarcoplasmic reticulum Ca2+ handling proteins; Mus musculus [Liu 2017]
- kidney; Rattus norvegicus [Blau 1985, Blau 1984, Hung 2004, Seujange 2008, Du 2012]
- larva (the black markings on the larva during fourth ecdysis are involving the GTPCHI activity); Papilio xuthus [Futahashi 2006]
- leaf; Spinacia oleracea, Arabidopsis thaliana, Solanum lycopersicum [Sohta 1997, Basset 2002]
- leukocyte; Homo sapiens [Zhang 2007]
- liver; Homo sapiens, Rattus norvegicus, Gallus gallus, Mus musculus [Sawada 1986, Blau 1986, Blau 1985, Blau 1984, Yoneyama 1997, Milstien 1996, Cha 1991, Sakamoto 1996, Hung 2004, Tatham 2009, Du 2012]
- lung; Rattus norvegicus, Mus musculus, Ovis aries, Homo sapiens [Hung 2004, Peterson 2009, Kumar 2009, Sun 2011, Li 2010]
- lung (pulmonary arteries, veins, airway epithelium, and nerves, developmental regulation of GTP-CH1, equally expressed in pulmonary hypertensive and healthy piglets); Sus scrofa [Nandi 2006]
- lymphocyte; Homo sapiens [Schoedon 1987]
- monocyte; Homo sapiens [Schoedon 1987]
- muscle; Rattus norvegicus [Hattori 1993]
- muscle (aortic vascular, smooth); Rattus norvegicus [Xie 1998]
- NIH-3T3 cell transfected with a tet-off plasmid and a plasmid encoding human GCH1, the stable clone is named tet-GCH cell; Mus musculus [Tatham 2009]
- pulmonary artery endothelial cell; Ovis aries [Sun 2011]
- pulmonary artery endothelium; Ovis aries [Kumar 2009]
- sEnd-1 cell; Mus musculus [Tatham 2009]
- white adipose tissue; Mus musculus [Fujiwara 2004]

References:
[Schoedon 1987] Schoedon, G.; Curtis, H.C.; Niederwieser, A. Localization of GTP cyclohydrolase I in human peripheral blood smears using a specific monoclonal antibody and an immune-alkaline phosphatase labeling technique (1987), Biochem. Biophys. Res. Commun., 148, 1232-1236.
[Ferre 1986] Ferre, J.; Yim, J.J.; Jacobson, K.B. Purification of guanosine triphosphate cyclohydrolase I from Escherichia coli. The use of competitive inhibitors versus substrate as ligands in affinity chromatography (1986), J. Chromatogr., 357, 283-292.
[Sawada 1986] Sawada, M.; Horikoshi, T.; Masada, M.; Akino, M.; Sugimoto, T.M.; Matsuura, S.; Nagatsu, T. A sensitive assay of GTP cyclohydrolase I activity in rat and human tissues using radioimmunoassay of neopterin (1986), Anal. Biochem., 154, 361-366.
[Blau 1986] Blau, N.; Niederwieser, A. The application of 8-aminoguanosine triphosphate, a new inhibitor of GTP cyclohydrolase I, to the purification of the enzyme from human liver (1986), Biochim. Biophys. Acta, 880, 26-31.
[Blau 1985] Blau, N.; Niederwieser, A. GTP-cyclohydrolases: a review (1985), J. Clin. Chem. Clin. Biochem., 23, 169-176.
[Blau 1984] Blau, N.; Niederwieser, A. GTP-cyclohydrolases: mini-review (1984), Biochem. Clin. Aspects Pteridines, 3, 77-92.
[Suzuki 1979] Suzuki, Y.; Yasui, T.; Abe, S. Occurrence of GTP cyclohydrolase I in Bacillus stearothermophilus (1979), J. Biochem., 86, 1679-1685.
[Kohashi 1980] Kohashi, M.; Itadani, T.; Iwai, K. Purification and characterization of guanosine triphosphate cyclohydrolase from Serratia indica (1980), Agric. Biol. Chem., 44, 271-278.
[Kobashi 1976] Kobashi, M.; Hariu, H.; Iwai, K. Some properties of GTP cyclohydrolase from Serratia indica and the pterin product by its enzymatic reaction (1976), Agric. Biol. Chem., 40, 1597-1603.
[Sohta 1997] Sohta, Y.; Ohta, T.; Masada, M. Purification and some properties of GTP cyclohydrolase I from spinach leaves (1997), Biosci. Biotechnol. Biochem., 61, 1081-1085.
[Xie 1998] Xie, L.; Smith, J.A.; Gross, S.S. GTP cyclohydrolase I inhibition by the prototypic inhibitor 2,4-diamino-6-hydroxypyrimidine (1998), J. Biol. Chem., 273, 21091-21098.
[Yoneyama 1997] Yoneyama, T.; Brewers, J.M.; Hatakeyama, K. GTP cyclohydrolase I feedback regulatory protein is a pentamer of identical subunits (1997), J. Biol. Chem., 272, 9690-9696.
[Milstien 1996] Milstien, S.; Jaffe, H.; Kowlessu, D.; Bonner, T.I. Purification and cloning of the GTP cyclohydrolase I feedback regulatory protein, GFRP (1996), J. Biol. Chem., 271, 19743-19751.
[Cha 1991] Cha, K.W.; Jacobson, K.B.; Yim, J.J. Isolation and characterization of GTP cyclohydrolase I from mouse liver. Comparison of normal and the hph-1 mutant (1991), J. Biol. Chem., 266, 12294-12300.
[Sakamoto 1996] Sakamoto, H.; Fujita, K.; Idegame, M.; Teradaira, R.; Kuzuya, H. Different complex forms of human liver GTP cyclohydrolase I (1996), Biogenic Amines, 12, 55-67.
[Yoo 1998] Yoo, J.C.; Han, J.M.; Ko, O.H.; Bang, H.J. Purification and characterization of GTP cyclohydrolase I from Streptomyces tubercidicus, a producer of tubercidin (1998), Arch. Pharm. Res., 21, 692-697.
[De Saizieu 1995] De Saizieu, A.; Vankan, P.; van Loon, A.P.G.M. Enzymic characterization of Bacillus subtilis GTP cyclohydrolase I. Evidence for a chemical dephosphorylation of dihydroneopterin triphosphate (1995), Biochem. J., 306, 371-377.
[Hattori 1993] Hattori, Y.; Gross, S.S. GTP cyclohydrolase I mRNA is induced by LPS in vascular smooth muscle: Characterization, sequence and relationship to nitric oxide synthase (1993), Biochem. Biophys. Res. Commun., 195, 435-441.
[Bracher 2001] Bracher, A.; Schramek, N.; Bacher, A. Biosynthesis of pteridines. Stopped-flow kinetic analysis of GTP cyclohydrolase I (2001), Biochemistry, 40, 7896-7902.
[Suzuki 2004] Suzuki, T.; Kurita, H.; Ichinose, H. GTP cyclohydrolase I utilizes metal-free GTP as its substrate (2004), Eur. J. Biochem., 271, 349-355.
[Lee 2002] Lee, S.; Ahn, C.; Park, E.; Hwang, D.S.; Yim, J. Biochemical characterization of oligomerization of Escherichia coli GTP cyclohydrolase I (2002), J. Biochem. Mol. Biol., 35, 255-261.
[Maita 2004] Maita, N.; Hatakeyama, K.; Okada, K.; Hakoshima, T. Structural basis of biopterin-induced inhibition of GTP cyclohydrolase I by GFRP, its feedback regulatory proteins (2004), J. Biol. Chem., 279, 51534-51540.
[Bader 2001] Bader, G.; Schiffmann, S.; Herrmann, A.; Fischer, M.; Gutlich, M.; Auerbach, G.; Ploom, T.; Bacher, A.; Huber, R.; Lemm, T. Crystal structure of rat GTP cyclohydrolase I feedback regulatory protein, GFRP (2001), J. Mol. Biol., 312, 1051-1057.
[Schramek 2002] Schramek, N.; Bracher, A.; Fischer, M.; Auerbach, G.; Nar, H.; Huber, R.; Bacher, A. Reaction mechanism of GTP cyclohydrolase I: single turnover experiments using a kinetically competent reaction intermediate (2002), J. Mol. Biol., 316, 829-837.
[Rebelo 2003] Rebelo, J.; Auerbach, G.; Bader, G.; Bracher, A.; Nar, H.; Hosl, C.; Schramek, N.; Kaiser, J.; Bacher, A.; Huber, R.; Fischer, M. Biosynthesis of pteridines. Reaction mechanism of GTP cyclohydrolase I (2003), J. Mol. Biol., 326, 503-516.
[He 2004] He, A.; Simpson, D.R.; Daniels, L.; Rosazza, J.P. Cloning, expression, purification, and characterization of Nocardia sp. GTP cyclohydrolase I (2004), Protein Expr. Purif., 35, 171-180.
[Yoneyama 2001] Yoneyama, T.; Hatakeyama, K. Ligand binding to the inhibitory and stimulatory GTP cyclohydrolase I/GTP cyclohydrolase I feedback regulatory protein complexes (2001), Protein Sci., 10, 871-878.
[Basset 2002] Basset, G.; Quinlivan, E.P.; Ziemak, M.J.; Diaz de la garza, R.; Fischer, M.; Schiffmann, S.; Bacher, A.; Gregory II, J.F.; Hanson, A.D. Folate synthesis in plants: the first step of the pterin branch is mediated by a unique bimodular GTP cyclohydrolase I (2002), Proc. Natl. Acad. Sci. USA, 99, 12489-12494.
[Hung 2004] Hung, Y.C.; Tsai, P.S.; Huang, C.J.; Yang, S.; Skimming, J.W.; Hsieh, M.C. Change in expression of the guanosine triphosphate cyclohydrolase I in LPS-stimulated rats is tissue specific (2004), Acta Anaesthesiol. Taiwan., 42, 23-31.
[Fujiwara 2004] Fujiwara, K.; Mori, K.; Kaneko, Y.S.; Nakashima, A.; Nagasaka, A.; Itoh, M.; Ota, A. Tetrahydrobiopterin biosynthesis in white and brown adipose tissues is enhanced following intraperitoneal administration of bacterial lipopolysaccharide (2004), Biochim. Biophys. Acta, 1670, 181-198.
[Futahashi 2006] Futahashi, R.; Fujiwara, H. Expression of one isoform of GTP cyclohydrolase I coincides with the larval black markings of the swallowtail butterfly, Papilio xuthus (2006), Insect Biochem. Mol. Biol., 36, 63-70.
[Tanaka 2005] Tanaka, Y.; Nakagawa, N.; Kuramitsu, S.; Yokoyama, S.; Masui, R. Novel reaction mechanism of GTP cyclohydrolase I. High-resolution X-ray crystallography of Thermus thermophilus HB8 enzyme complexed with a transition state analogue, the 8-oxoguanine derivative (2005), J. Biochem., 138, 263-275.
[Kolinsky 2004] Kolinsky, M.A.; Gross, S.S. The mechanism of potent GTP cyclohydrolase I inhibition by 2,4-diamino-6-hydroxypyrimidine: requirement of the GTP cyclohydrolase I feedback regulatory protein (2004), J. Biol. Chem., 279, 40677-40682.
[Nandi 2006] Nandi, M.; Leiper, J.; Arrigoni, F.; Hislop, A.; Vallance, P.; Haworth, S. Developmental regulation of GTP-CH1 in the porcine lung and its relationship to pulmonary vascular relaxation (2006), Pediatr. Res., 59, 767-772.
[Seujange 2008] Seujange, Y.; Eiam-Ong, S.; Tirawatnapong, T.; Eiam-Ong, S. Role of angiotensin II on dihydrofolate reductase, GTP-cyclohydrolase 1 and nitric oxide synthase expressions in renal ischemia-reperfusion (2008), Am. J. Nephrol., 28, 692-700.
[Eells 2006] Eells, J.B.; Misler, J.A.; Nikodem, V.M. Reduced tyrosine hydroxylase and GTP cyclohydrolase mRNA expression, tyrosine hydroxylase activity, and associated neurochemical alterations in Nurr1-null heterozygous mice (2006), Brain Res. Bull., 70, 186-195.
[Liao 2007] Liao, S.J.; Lin, L.; Zeng, J.S.; Huang, R.X.; Channon, K.M.; Chen, A.F. Endothelium-targeted transgenic GTP-cyclohydrolase I overexpression inhibits neointima formation in mouse carotid artery (2007), Clin. Exp. Pharmacol. Physiol., 34, 1260-1266.
[Funderburk 2006] Funderburk, C.D.; Bowling, K.M.; Xu, D.; Huang, Z.; ODonnell, J.M. A typical N-terminal extensions confer novel regulatory properties on GTP cyclohydrolase isoforms in Drosophila melanogaster (2006), J. Biol. Chem., 281, 33302-33312.
[Zhang 2007] Zhang, L.; Rao, F.; Zhang, K.; Khandrika, S.; Das, M.; Vaingankar, S.M.; Bao, X.; Rana, B.K.; Smith, D.W.; Wessel, J.; Salem, R.M.; Rodriguez-Flores, J.L.; Mahata, S.K.; Schork, N.J.; Ziegler, M.G.; OConnor, D.T. Discovery of common human genetic variants of GTP cyclohydrolase 1 (GCH1) governing nitric oxide, autonomic activity, and cardiovascular risk (2007), J. Clin. Invest., 117, 2658-2671.
[Chiou 2008] Chiou, Y.W.; Hwu, W.L.; Lee, Y.M. Hsp27 decreases inclusion body formation from mutated GTP-cyclohydrolase I protein (2008), Biochim. Biophys. Acta, 1782, 169-179.
[Du 2008] Du, Y.H.; Guan, Y.Y.; Alp, N.J.; Channon, K.M.; Chen, A.F. Endothelium-specific GTP cyclohydrolase I overexpression attenuates blood pressure progression in salt-sensitive low-renin hypertension (2008), Circulation, 117, 1045-1054.
[Wenzel 2008] Wenzel, P.; Schulz, E.; Oelze, M.; Mueller, J.; Schuhmacher, S.; Alhamdani, M.S.; Debrezion, J.; Hortmann, M.; Reifenberg, K.; Fleming, I.; Muenzel, T.; Daiber, A. AT1-receptor blockade by telmisartan upregulates GTP-cyclohydrolase I and protects eNOS in diabetic rats (2008), Free Radic. Biol. Med., 45, 619-626.
[Wang 2008b] Wang, S.; Xu, J.; Song, P.; Wu, Y.; Zhang, J.; Chul Choi, H.; Zou, M.H. Acute inhibition of guanosine triphosphate cyclohydrolase 1 uncouples endothelial nitric oxide synthase and elevates blood pressure (2008), Hypertension, 52, 484-490.
[Peterson 2009] Peterson, T.E.; dUscio, L.V.; Cao, S.; Wang, X.L.; Katusic, Z.S. Guanosine triphosphate cyclohydrolase I expression and enzymatic activity are present in caveolae of endothelial cells (2009), Hypertension, 53, 189-195.
[Tatham 2009] Tatham, A.L.; Crabtree, M.J.; Warrick, N.; Cai, S.; Alp, N.J.; Channon, K.M. GTP cyclohydrolase I expression, protein, and activity determine intracellular tetrahydrobiopterin levels, independent of GTP cyclohydrolase feedback regulatory protein expression (2009), J. Biol. Chem., 284, 13660-13668.
[Chavan 2009] Chavan, B.; Beazley, W.; Wood, J.M.; Rokos, H.; Ichinose, H.; Schallreuter, K.U. H2O2 increases de novo synthesis of (6R)-L-erythro-5,6,7,8-tetrahydrobiopterin via GTP cyclohydrolase I and its feedback regulatory protein in vitiligo (2009), J. Inherit. Metab. Dis., 32, 86-94.
[Chiarini 2009] Chiarini, A.; Armato, U.; Pacchiana, R.; Dal Pra, I. Proteomic analysis of GTP cyclohydrolase 1 multiprotein complexes in cultured normal adult human astrocytes under both basal and cytokine-activated conditions (2009), Proteomics, 9, 1850-1860.
[Tie 2009] Tie, L.; Li, X.J.; Wang, X.; Channon, K.M.; Chen, A.F. Endothelium-specific GTP cyclohydrolase I overexpression accelerates refractory wound healing by suppressing oxidative stress in diabetes (2009), Am. J. Physiol. Endocrinol. Metab., 296, E1423-E1429.
[Kumar 2009] Kumar, S.; Sun, X.; Sharma, S.; Aggarwal, S.; Ravi, K.; Fineman, J.R.; Black, S.M. GTP cyclohydrolase I expression is regulated by nitric oxide: role of cyclic AMP (2009), Am. J. Physiol. Lung Cell Mol. Physiol., 297, L309-L317.
[Du 2009a] Du, J.; Wei, N.; Xu, H.; Ge, Y.; Vasquez-Vivar, J.; Guan, T.; Oldham, K.T.; Pritchard, K.A.; Shi, Y. Identification and functional characterization of phosphorylation sites on GTP cyclohydrolase I (2009), Arterioscler. Thromb. Vasc. Biol., 29, 2161-2168.
[Du 2009b] Du, J.; Xu, H.; Wei, N.; Wakim, B.; Halligan, B.; Pritchard, K.A.; Shi, Y. Identification of proteins interacting with GTP cyclohydrolase I (2009), Biochem. Biophys. Res. Commun., 385, 143-147.
[Sankaran 2009] Sankaran, B.; Bonnett, S.A.; Shah, K.; Gabriel, S.; Reddy, R.; Schimmel, P.; Rodionov, D.A.; de Crecy-Lagard, V.; Helmann, J.D.; Iwata-Reuyl, D.; Swairjo, M.A. Zinc-independent folate biosynthesis: genetic, biochemical, and structural investigations reveal new metal dependence for GTP cyclohydrolase IB (2009), J. Bacteriol., 191, 6936-6949.
[Ionova 2010] Ionova, I.A.; Vasquez-Vivar, J.; Cooley, B.C.; Khanna, A.K.; Whitsett, J.; Herrnreiter, A.; Migrino, R.Q.; Ge, Z.D.; Regner, K.R.; Channon, K.M.; Alp, N.J.; Pieper, G.M. Cardiac myocyte-specific overexpression of human GTP cyclohydrolase I protects against acute cardiac allograft rejection (2010), Am. J. Physiol. Heart Circ. Physiol., 299, H88-H96.
[Sun 2011] Sun, X.; Fratz, S.; Sharma, S.; Hou, Y.; Rafikov, R.; Kumar, S.; Rehmani, I.; Tian, J.; Smith, A.; Schreiber, C.; Reiser, J.; Naumann, S.; Haag, S.; Hess, J.; Catravas, J.D.; Patterson, C.; Fineman, J.R.; Black, S.M. C-terminus of heat shock protein 70-interacting protein-dependent GTP cyclohydrolase I degradation in lambs with increased pulmonary blood flow (2011), Am. J. Respir. Cell Mol. Biol., 45, 163-171.
[Li 2010] Li, L.; Rezvan, A.; Salerno, J.; Husain, A.; Kwon, K.; Jo, H.; Harrison, D.; Chen, W. GTP cyclohydrolase I phosphorylation and interaction with GTP cyclohydrolase feedback regulatory protein provide novel regulation of endothelial tetrahydrobiopterin and nitric oxide (2010), Circ. Res., 106, 328-336.
[Higgins 2011] Higgins, C.E.; Gross, S.S. The N-terminal peptide of mammalian GTP cyclohydrolase I is an autoinhibitory control element and contributes to binding the allosteric regulatory protein GFRP (2011), J. Biol. Chem., 286, 11919-11928.
[Ferdousy 2011] Ferdousy, F.; Bodeen, W.; Summers, K.; Doherty, O.; Wright, O.; Elsisi, N.; Hilliard, G.; O'Donnell, J.M.; Reiter, L.T. Drosophila Ube3a regulates monoamine synthesis by increasing GTP cyclohydrolase I activity via a non-ubiquitin ligase mechanism (2011), Neurobiol. Dis., 41, 669-677.
[Du 2012] Du, J.; Teng, R.J.; Lawrence, M.; Guan, T.; Xu, H.; Ge, Y.; Shi, Y. The protein partners of GTP cyclohydrolase I in rat organs (2012), PLoS ONE, 7, e33991.
[Kuempornsin 2014] Kuempornsin, K.; Kotanan, N.; Chobson, P.; Kochakarn, T.; Jirawatcharadech, P.; Jaru-ampornpan, P.; Yuthavong, Y.; Chookajorn, T. Biochemical and functional characterization of Plasmodium falciparum GTP cyclohydrolase I (2014), Malar. J., 13, 150.
[Wolkow 2014] Wolkow, P.P.; Kosiniak-Kamysz, W.; Osmenda, G.; Wilk, G.; Bujak-Gizycka, B.; Ignacak, A.; Kanitkar, M.; Walus-Miarka, M.; Harrison, D.G.; Korbut, R.; Malecki, M.T.; Guzik, T.J. GTP cyclohydrolase I gene polymorphisms are associated with endothelial dysfunction and oxidative stress in patients with type 2 diabetes mellitus (2014), PLoS ONE, 9, e108587.
[Schuessler 2019] Schuessler, S.; Haase, I.; Perbandt, M.; Illarionov, B.; Siemens, A.; Richter, K.; Bacher, A.; Fischer, M.; Graewert, T. Structure of GTP cyclohydrolase I from Listeria monocytogenes, a potential anti-infective drug target (2019), Acta Crystallogr. Sect. F, 75, 586-592 .
[Paranagama 2017] Paranagama, N.; Bonnett, S.A.; Alvarez, J.; Luthra, A.; Stec, B.; Gustafson, A.; Iwata-Reuyl, D.; Swairjo, M.A. Mechanism and catalytic strategy of the prokaryotic-specific GTP cyclohydrolase-IB (2017), Biochem. J., 474, 1017-1039 .
[Wu 2016] Wu, H.E.; Baumgardt, S.L.; Fang, J.; Paterson, M.; Liu, Y.; Du, J.; Shi, Y.; Qiao, S.; Bosnjak, Z.J.; Warltier, D.C.; Kersten, J.R.; Ge, Z.D. Cardiomyocyte GTP cyclohydrolase 1 protects the heart against diabetic cardiomyopathy (2016), Sci. Rep., 6, 27925 .
[Liu 2017] Liu, Y.; Baumgardt, S.L.; Fang, J.; Shi, Y.; Qiao, S.; Bosnjak, Z.J.; Vasquez-Vivar, J.; Xia, Z.; Warltier, D.C.; Kersten, J.R.; Ge, Z.D. Transgenic overexpression of GTP cyclohydrolase 1 in cardiomyocytes ameliorates post-infarction cardiac remodeling (2017), Sci. Rep., 7, 3093 .